[Ca2+]i oscillations in sympathetic neurons: an experimental test of a theoretical model (CellML model)

Publication: PMID 7612818

This CellML model runs in OpenCell and COR but unfortuntately does not recreate the published figures. Specifically the model has been parameterised with the values provided in the caption of figure 4. However the CellML model does not spontaneously oscillate. This may be due to there being incorrect initial concentrations of intracellular and sub-space calcium, which are not specified in the paper.
ABSTRACT: [Ca2+]i oscillations have been described in a variety of cells. This study focuses on caffeine-induced [Ca2+]i oscillations in sympathetic neurons. Previous work has shown that these oscillations require Ca2+ entry from the extracellular medium and Ca(2+)-induced Ca2+ release from a caffeine- and ryanodine-sensitive store. The aim of the study was to understand the mechanism responsible for the oscillations. As a starting point, [Ca2+]i relaxations were examined after membrane depolarization and exposure to caffeine. For both stimuli, post-stimulus relaxations could be described by the sum of two decaying exponential functions, consistent with a one-pool system in which Ca2+ transport between compartments is regulated by linear Ca2+ pumps and leaks. After modifying the store to include a [Ca2+]i-sensitive leak, the model also exhibits oscillations such as those observed experimentally. The model was tested by comparing measured and predicted net Ca2+ fluxes during the oscillatory cycle. Three independent fluxes were measured, describing the rates of 1) Ca2+ entry across the plasma membrane, 2) Ca2+ release by the internal store, and 3) Ca2+ extrusion across the plasma membrane and uptake by the internal store. Starting with estimates of the model parameters deduced from post-stimulus relaxations and the rapid upstroke, a set of parameter values was found that provides a good description of [Ca2+]i throughout the oscillatory cycle. With the same parameter values, there was also good agreement between the measured and simulated net fluxes. Thus, a one-pool model with a single [Ca2+]i-sensitive Ca2+ permeability is adequate to account for many of the quantitative properties of steady-state [Ca2+]i oscillations in sympathetic neurons. Inactivation of the intracellular Ca2+ permeability, cooperative nonlinear Ca2+ uptake and extrusion mechanisms, and functional links between plasma membrane Ca2+ transport and the internal store are not required.
The original paper reference is cited below:
[Ca2+]i oscillations in sympathetic neurons: an experimental test of a theoretical model, David D. Friel, 1995, Biophysical Journal, 68, 1752-1766. PubMed ID: 7612818

Component rate_constants
  values: kappa_P1 = 0.132 per second, kappa_P2 = 3.78 per second, kappa_L2_0 = 0.054 per second, kappa_L2_1 = 2.4 per second, n = 3
  kappa_L1 = {5e-06 if time >= 0 and time < 30; otherwise 2e-05}
  kappa_L2 = kappa_L2_0 + kappa_L2_1 / (1 + (Kd_Ca / Ca_i)^n)
  Kd_Ca = {1 if time >= 0 and time < 60; otherwise 0.5}
Component cytosolic_calcium
  values: Ca_i = 100 nanomolar, Ca_o = 1e+06 nanomolar, gamma = 0.24
  d(Ca_i)/dtime = (-(kappa_L1 + kappa_P1 + gamma * (kappa_L2 + kappa_P2))) * Ca_i + gamma * kappa_L2 * Ca_s + kappa_L1 * Ca_o
  Ca_i_ss = Ca_o / (1 + kappa_P1 / kappa_L1)
  
Component subspace_calcium
  values: Ca_s = 10 nanomolar
  d(Ca_s)/dtime = (kappa_L2 + kappa_P2) * Ca_i - kappa_L2 * Ca_s
  Ca_s_ss = Ca_i_ss * (1 + kappa_P2 / kappa_L2)